Pathway figure: Molecular mechanisms and regulatory networks of ferroptosis
Paper: Cell death in tumor microenvironment: an insight for exploiting novel therapeutic approaches. Wenxin Wang, et al. Cell Death Discov. 2025;11(NA). PMC11894105, F5
Automatic matches of the figure's words to Homo sapiens gene names (unchecked): TF, GSR, STEAP3, GPX4, ACSL4, LPCAT3

Caption: Cystine enters cells via system Xc-, where it is reduced to GSH by thioredoxin reductase 1 (TXNRD1)-dependent cystine-reducing pathway. GSH is a potent reducing agent that acts as a cofactor for GPX4, promoting the intracellular reduction of phospholipid hydroperoxides (PLOOHs) to the corresponding alcohols (PLOHs) of PLOOHs. Glutathione-disulfide reductase (GSR) utilizes electron-catalyzed oxidized glutathione (GSSG) provided by NADPH to regenerate GSH. Overloading of iron transporters causes an increase in intracellular iron ions, which induces the Fenton reaction, where the resulting peroxy radicals attack lipid molecules and oxidize them to lipid peroxides
